RHEA:60096: 3beta-hydroxysteroid-4beta-carboxylate 3-dehydrogenase (decarboxylating)

Enzyme classification: EC 1.1.1.417, 3beta-hydroxysteroid-4beta-carboxylate 3-dehydrogenase (decarboxylating)
Equation: 4beta-carboxy-4alpha-methyl-5alpha-cholesta-8,24-dien-3beta-ol + NADP(+) = 3-dehydro-4alpha-methylzymosterol + CO2 + NADPH
Left side:
- 4beta-carboxy-4alpha-methyl-5alpha-cholesta-8,24-dien-3beta-ol [3β-hydroxy-4α-methyl-5α-cholesta-8,24-diene-4β-carboxylate]: CHEBI:143574; formula C29H45O3, charge -1; SMILES CC(C)=CCC[C@@H](C)[C@H]1CC[C@H]2C3=C(CC[C@]12C)[C@@]1(C)CC[C@H](O)[C@](C)(C(=O)[O-])[C@@H]1CC3
- NADP(+) [NADP(3−)]: CHEBI:58349; formula C21H25N7O17P3, charge -3; SMILES NC(=O)c1ccc[n+]([C@@H]2O[C@H](COP(=O)([O-])OP(=O)([O-])OC[C@H]3O[C@@H](n4cnc5c(N)ncnc54)[C@H](OP(=O)([O-])[O-])[C@@H]3O)[C@@H](O)[C@H]2O)c1
Right side:
- 3-dehydro-4alpha-methylzymosterol [3-dehydro-4α-methylzymosterol]: CHEBI:136486; formula C28H44O, charge 0; SMILES CC(C)=CCC[C@@H](C)[C@H]1CC[C@H]2C3=C(CC[C@]12C)[C@@]1(C)CCC(=O)[C@@H](C)[C@@H]1CC3
- CO2 [carbon dioxide]: CHEBI:16526; formula CO2, charge 0; SMILES O=C=O
- NADPH [NADPH(4−)]: CHEBI:57783; formula C21H26N7O17P3, charge -4; SMILES NC(=O)C1=CN([C@@H]2O[C@H](COP(=O)([O-])OP(=O)([O-])OC[C@H]3O[C@@H](n4cnc5c(N)ncnc54)[C@H](OP(=O)([O-])[O-])[C@@H]3O)[C@@H](O)[C@H]2O)C=CC1
Reaction SMILES (left to right): [H][C@@]12CCC3=C(CC[C@@]4(C)[C@@]3([H])CC[C@]4([H])[C@H](C)CCC=C(C)C)[C@@]1(C)CC[C@H](O)[C@]2(C)C(=O)[O-].NC(=O)C1=CC=C[N+]([C@@H]2O[C@H](COP(=O)([O-])OP(=O)([O-])OC[C@H]3O[C@@H](N4C=NC5=C4N=CN=C5N)[C@H](OP(=O)([O-])[O-])[C@@H]3O)[C@@H](O)[C@H]2O)=C1>>[H][C@@]12CC[C@]([H])([C@H](C)CCC=C(C)C)[C@@]1(C)CCC1=C2CC[C@@]2([H])[C@H](C)C(=O)CC[C@]12C.O=C=O.NC(=O)C1=CN([C@@H]2O[C@H](COP(=O)([O-])OP(=O)([O-])OC[C@H]3O[C@@H](N4C=NC5=C4N=CN=C5N)[C@H](OP(=O)([O-])[O-])[C@@H]3O)[C@@H](O)[C@H]2O)C=CC1
Status: approved, chemically balanced.
Gene Ontology function: GO:0000252 3-beta-hydroxysteroid dehydrogenase [NAD(P)+]/C4-decarboxylase activity
Cross-references: MetaCyc RXN-20116
Specific form of: a 3beta-hydroxy-4alpha-methylsteroid-4beta-carboxylate + NADP(+) = a 4alpha-methyl-3-oxosteroid + CO2 + NADPH (RHEA:60088)

Enzymes curated in Swiss-Prot (1 proteins, 1 organisms):
- Methylococcus capsulatus (strain ATCC 33009 / NCIMB 11132 / Bath): sdmB, Sterol demethylase protein B (Q60A54; experimental; PMID:29784781)

Literature: PMID:29784781
